Alanine, aspartate and glutamate metabolism in Sungouiella intermedia
Subsystem of sintGEM, a genome-scale metabolic model of Sungouiella intermedia. It holds 30 reactions and 22 genes.

- 1-pyrroline-5-carboxylate + 2 H2O + NAD ⇌ H+ + L-glutamate + NADH in the mitochondrion. 1-pyrroline-5-carboxylate dehydrogenase (EC 1.2.1.88), encoded by YHR037W. PMID 387737. MetaNetX MNXR102301.
- L-glutamate + oxaloacetate → 2-oxoglutarate + L-aspartate in the mitochondrion. aspartate transaminase (EC 2.6.1.1), encoded by YKL106W. PMID 1482685. KEGG R00355; MetaNetX MNXR96079.
- 2-oxoglutarate + L-alanine ⇌ L-glutamate + pyruvate in the mitochondrion. L-alanine transaminase (EC 2.6.1.2), encoded by YLR089C. KEGG R00258; MetaNetX MNXR95698.
- 2-oxoglutarate + erythro-4-hydroxy-L-glutamic acid → 4-hydroxy-2-oxoglutarate + L-glutamate in the mitochondrion. L-erythro-4-hydroxyglutamate:2-oxoglutarate aminotransferase (EC 2.6.1.1), encoded by YKL106W. MetaNetX MNXR97908.
- 5'-phosphoribosyl-4-(N-succinocarboxamide)-5-aminoimidazole → AICAR + fumarate in the cytoplasm. adenylosuccinate lyase (AICAR) (EC 4.3.2.2), encoded by YLR359W. KEGG R04559; MetaNetX MNXR108966.
- adenylo-succinate ⇌ AMP + fumarate in the cytoplasm. adenylosuccinate lyase (EC 4.3.2.2), encoded by YLR359W. KEGG R01083; MetaNetX MNXR95493.
- (N(omega)-L-arginino)succinic acid ⇌ fumarate + L-arginine in the cytoplasm. argininosuccinate lyase (EC 4.3.2.1), encoded by YHR019C or YHR019C. KEGG R01086; MetaNetX MNXR95948.
- glyoxylate + L-alanine → L-glycine + pyruvate in the cytoplasm. alanine glyoxylate aminotransferase (EC 2.6.1.44), encoded by YFL030W. KEGG R00369; MetaNetX MNXR95618.
- 1-pyrroline-3-hydroxy-5-carboxylic acid + 2 H2O + NAD ⇌ erythro-4-hydroxy-L-glutamic acid + H+ + NADH in the mitochondrion. L-1-pyrroline-3-hydroxy-5-carboxylate dehydrogenase (EC 1.2.1.88), encoded by YHR037W. KEGG R04444; MetaNetX MNXR102616.
- H2O + L-4-hydroxyglutamic semialdehyde + NAD ⇌ erythro-4-hydroxy-L-glutamic acid + 2 H+ + NADH in the mitochondrion. L-4-hydroxyglutamate semialdehyde dehydrogenase (EC 1.2.1.88), encoded by YHR037W. KEGG R05051; MetaNetX MNXR95015.
- 2-oxoglutarate + gamma-aminobutyrate → L-glutamate + succinic semialdehyde in the cytoplasm. 4-aminobutyrate transaminase (EC 2.6.1.19), encoded by YGR019W or YGR019W. PMID 10590462. KEGG R01648; MetaNetX MNXR95186.
- 2-oxoglutarate + L-aspartate ⇌ L-glutamate + oxaloacetate in the cytoplasm. aspartate transaminase (EC 2.6.1.1), encoded by YLR027C or YKL106W. PMID 1859361. KEGG R00355; MetaNetX MNXR96079.
- H+ + L-glutamate → carbon dioxide + gamma-aminobutyrate in the cytoplasm. glutamate decarboxylase (EC 4.1.1.15), encoded by YMR250W. PMID 11031268. KEGG R00261; MetaNetX MNXR95942.
- H2O + L-glutamate + NAD → 2-oxoglutarate + ammonium + H+ + NADH in the cytoplasm. glutamate dehydrogenase (NAD) (EC 1.4.1.2), encoded by YDL215C. PMID 14554197. MetaNetX MNXR100085.
- 2-oxoglutarate + ammonium + H+ + NADPH → H2O + L-glutamate + NADP(+) in the cytoplasm. glutamate dehydrogenase (NADP) (EC 1.4.1.4), encoded by YAL062W. MetaNetX MNXR100086.
- ammonium + ATP + L-glutamate → ADP + H+ + L-glutamine + phosphate in the cytoplasm. glutamine synthetase (EC 6.3.1.2), encoded by YPR035W. PMID 9611819. MetaNetX MNXR100024.
- ATP + H2O + L-aspartate + L-glutamine → AMP + diphosphate + H+ + L-asparagine + L-glutamate in the cytoplasm. asparagine synthase (glutamine-hydrolysing) (EC 6.3.5.4), encoded by YPR145W. PMID 9881155. KEGG R00578; MetaNetX MNXR96059.
- H2O + L-asparagine → ammonium + L-aspartate in the cytoplasm. L-asparaginase (EC 3.5.1.1), encoded by YDR321W. PMID 8026756. MetaNetX MNXR96056.
- GTP + IMP + L-aspartate → adenylo-succinate + GDP + 2 H+ + phosphate in the cytoplasm. adenylosuccinate synthase (EC 6.3.4.4), encoded by YNL220W. KEGG R01135; MetaNetX MNXR95495.
- ATP + L-aspartate + L-citrulline ⇌ (N(omega)-L-arginino)succinic acid + AMP + diphosphate + H+ in the cytoplasm. argininosuccinate synthase (EC 6.3.4.5), encoded by YOL058W. PMID 35347. KEGG R01954; MetaNetX MNXR95949.
- carbamoyl phosphate + L-aspartate → H+ + N-carbamoyl-L-aspartate + phosphate in the cytoplasm. aspartate carbamoyltransferase (EC 2.1.3.2, 6.3.5.5), encoded by YJL130C or YJL130C. KEGG R01397; MetaNetX MNXR96080.
- 2 ATP + bicarbonate + H2O + L-glutamine → 2 ADP + carbamoyl phosphate + 2 H+ + L-glutamate + phosphate in the cytoplasm. carbamoyl-phosphate synthase (glutamine-hydrolysing) (EC 2.1.3.2, 6.3.5.5), encoded by (YJL130C and YOR303W) or (YJL130C and YOR303W). KEGG R00575; MetaNetX MNXR96485.
- 2-oxoglutarate + H+ + L-glutamine + NADH → 2 L-glutamate + NAD in the cytoplasm. glutamate synthase (NADH2) (EC 1.4.1.14), encoded by YDL171C. PMID 9657994. KEGG R00093; MetaNetX MNXR100289.
- D-fructose 6-phosphate + L-glutamine → alpha-D-glucosamine 6-phosphate + L-glutamate in the cytoplasm. glutamine-fructose-6-phosphate transaminase (EC 2.6.1.16), encoded by YKL104C. PMID 2656689. KEGG R00768; MetaNetX MNXR106675.
- H2O + L-glutamine + PRPP → 5-phosphoribosylamine + diphosphate + L-glutamate in the cytoplasm. phosphoribosylpyrophosphate amidotransferase (EC 2.4.2.14), encoded by YMR300C. KEGG R01072; MetaNetX MNXR100287.
- H2O + NADP(+) + succinic semialdehyde → 2 H+ + NADPH + succinate in the cytoplasm. succinate-semialdehyde dehydrogenase (NADP) (EC 1.2.1.16), encoded by YBR006W or YBR006W. PMID 11031268. KEGG R00714; MetaNetX MNXR104541.
- 2-oxoglutarate + erythro-4-hydroxy-L-glutamic acid → 4-hydroxy-2-oxoglutarate + L-glutamate in the cytoplasm. L-erythro-4-hydroxyglutamate:2-oxoglutarate aminotransferase (EC 2.6.1.1), encoded by YLR027C. MetaNetX MNXR97908.
- 2-oxoglutarate + L-aspartate ⇌ L-glutamate + oxaloacetate in the peroxisome. aspartate transaminase (EC 2.6.1.1), encoded by YLR027C. PMID 9288922. KEGG R00355; MetaNetX MNXR96079.
- 3-(4-hydroxyphenyl)pyruvate + L-glutamate → 2-oxoglutarate + L-tyrosine in the peroxisome. tyrosine transaminase (EC 2.6.1.1), encoded by YLR027C. KEGG R00734; MetaNetX MNXR105000.
- 2-oxoglutarate + erythro-4-hydroxy-L-glutamic acid → 4-hydroxy-2-oxoglutarate + L-glutamate in the peroxisome. L-erythro-4-hydroxyglutamate:2-oxoglutarate aminotransferase (EC 2.6.1.1), encoded by YLR027C. MetaNetX MNXR97908.

Genes: YHR037W, YGR019W, YLR359W, YNL220W, YFL030W, YHR019C, YOL058W, YPR145W, YJL130C, YLR027C, YKL106W, YOR303W, YMR250W, YDL215C, YAL062W, YDL171C, YPR035W, YKL104C, YLR089C, YDR321W, YMR300C, YBR006W